flagellar motor switch protein FliN (fliN, PA1444)

Organism: Pseudomonas aeruginosa PAO1
Location: Cytoplasmic
General function: movement of cell or subcellular component, chemotaxis, response to stimulus
Specific function: motor activity

Gene Ontology:
Function: motor activity
Process: movement of cell or subcellular component; chemotaxis; response to stimulus